Pathway figure: Nidogen: A matrix protein with potential roles in musculoskeletal tissue regeneration
Paper: Nidogen: A matrix protein with potential roles in musculoskeletal tissue regeneration. Sheng Zhou, et al. Genes Dis. 2022 May;9(3):598-609. PMC9243345, F3

Caption: Basement membrane signaling cascade. Basement membrane core molecules—laminin, type IV collagen, perlecan, and nidogen—regulate cell adhesion, migration, polarization, proliferation, and differentiation via directly or indirectly binding to cell surface receptors such as dystroglycan (DG), integrin, receptor tyrosine kinase (RTK), and discoidin domain receptor 1 (DDR1). For example, laminin-6 plays a role in mechanical signaling transduction by assembling into multi-molecular fibrillary complexes with perlecan via a DG-dependent and integrin-independent manner. Laminin binding to DG also triggers the GRB2 (growth factor receptor-bound protein 2)-RAC1-PAK1-JNK (c-Jun N-terminal kinase) pathway that contributes to hypertrophy. Evidence shows a direct connection between DG and MAP kinase (MEK) and between DG and extracellular signal-regulated kinase (ERK). Type IV collagen plays a role by interacting with the laminin network through perlecan and nidogen followed by binding with integrins and DDR1. Perlecan modulates cell survival, migration, and proliferation by tethering growth factors., By binding to laminin and type IV collagen, nidogen plays a role in maintaining capillary integrity through forming a non-covalent high-affinity stabilizing bridge.
